MNXR160996: Phospholipase A2 (14:0/18:0) (phosphatidylethanolamine)

Reaction: Phosphatidylethanolamine(14:0/18:0) (MNXM1093837) + H2O (WATER) = 1-tetradecanoyl-sn-glycero-3-phosphoethanolamine (MNXM1369092) + octadecanoate (MNXM236)
Not balanced or not checked.

The same reaction in each source database:
- BiGG PLA2PE_MYRS_STC_c (Phospholipase A2 (14:0/18:0) (phosphatidylethanolamine)): H+ + Octadecanoate (n-C18:0) + 1-Acyl-sn-glycero-3-phosphoethanolamine (n-C14:0) = H2O H2O + Phosphatidylethanolamine(14:0/18:0)
